Possible Homo sapiens genes, matched automatically to the figure's text: PEPC, MAL, PC

Caption: Putative C4pathway in Alloteropsis semialata. A C4cycle is suggested for A. semialata based on the transcript abundance of C4-related genes, and the literature (; ). Pathway components are colored per the differential expression analysis, with those in black being putatively sufficiently abundant in C3 ancestors, parts of the pathway in green those up-regulated during the transition to C3+C4, and parts in red those up-regulated during the transition from C3+C4 to C4. ALA-AT=alanine aminotransferase, ASP-AT=aspartate aminotransferase, CA=carbonic anhydrase, NADP-MDH=NADP malate dehydrogenase, NAD(P)-ME=NAD(P) malic enzyme, PCK=phosphoenolpyruvate carboxykinase, PEPC=phosphoenolpyruvate carboxylase, PEPP=phosphoenolpyruvate phosphatase, PPDK=pyruvate orthophosphate dikinase, PCR=photosynthetic carbon reduction (Calvin–Benson cycle).
Paper: Key changes in gene expression identified for different stages of C4 evolution in Alloteropsis semialata. Luke T Dunning, et al. J Exp Bot. 2019 Jun 1;70(12):3255-3268. PMC6598098, F6
Pathway figure: Putative C4pathway in Alloteropsis semialata
